formyltetrahydrofolate deformylase (purU2, PA5420)

Organism: Pseudomonas aeruginosa PAO1
Location: Cytoplasmic
General function: purine ribonucleotide biosynthetic process, biosynthetic process, 'de novo' IMP biosynthetic process
Specific function: formyltetrahydrofolate deformylase activity, hydroxymethyl-, formyl- and related transferase activity

Gene Ontology:
Function: formyltetrahydrofolate deformylase activity; hydroxymethyl-, formyl- and related transferase activity
Process: purine ribonucleotide biosynthetic process; biosynthetic process; 'de novo' IMP biosynthetic process